Ortholog: optic atrophy 3 protein
KEGG ortholog K23166
Symbol: OPA3

## Diseases
- 3-Methylglutaconic aciduria (H00754)
- Optic atrophy (H01020)

## Functional classification
- KEGG Orthology (KO) > Brite Hierarchies > Protein families: genetic information processing > Mitochondrial biogenesis
- Mitochondrial biogenesis > Mitochondrial quality control factors > Mitochondrial dynamics > Fission and Fusion factors

## Genes in model organisms
- Homo sapiens (human): OPA3
- Mus musculus (house mouse): Gm38499, Opa3
- Drosophila melanogaster (fruit fly): CG13601, CG43999
- Arabidopsis thaliana (thale cress): AT1G28510, AT3G58150
- Rattus norvegicus (rat): Opa3
- Danio rerio (zebrafish): opa3
- Schizosaccharomyces pombe (fission yeast): opa3
- Oryza sativa japonica (Japanese rice): 4327695, 4329131, 9268108

## References
- Anikster Y et al. Type III 3-methylglutaconic aciduria (optic atrophy plus syndrome, or Costeff optic atrophy syndrome): identification of the OPA3 gene and its founder mutation in Iraqi Jews. Am J Hum Genet 69:1218-24 (2001) doi:10.1086/324651
